Pyrroles
Homo sapiens, Comparative Toxicogenomics Database, MeSH D011758

Pyrroles analog results in increased activity of protein:
- CASP3, CASP9 (PMID 30543781)

Pyrroles results in increased activity of protein:
- G6PD, PGD (PMID 1901343)

Pyrroles analog results in increased expression of protein:
- BAX (PMID 30543781)

Pyrroles analog results in decreased expression of protein:
- BCL2 (PMID 30543781)

Pyrroles analog results in increased expression of protein modified form:
- CASP3 (PMID 30543781)

Pyrroles analog results in decreased activity of protein:
- DPP4 (PMID 17977724)

Pyrroles analog results in increased phosphorylation of protein:
- TP53 (PMID 30543781)

Interactions in context:
- pifithrin inhibits the reaction [Pyrroles analog results in increased expression of BAX protein] (PMID 30543781)
- pifithrin inhibits the reaction [Pyrroles analog results in decreased expression of BCL2 protein] (PMID 30543781)
- pifithrin inhibits the reaction [Pyrroles analog results in increased expression of CASP3 protein modified form] (PMID 30543781)
- pifithrin inhibits the reaction [Pyrroles analog results in increased phosphorylation of TP53 protein] (PMID 30543781)

Effects on cell and tissue processes:
- Pyrroles analog results in increased lipid oxidation, in Cell Line, Tumor (PMID 30543781)
- [Pyrroles analog results in increased lipid oxidation] which results in increased oxidation of Cardiolipins, in Cell Line, Tumor (PMID 30543781)
- Pyrroles analog results in increased negative regulation of mitotic cell cycle, in Mammary Glands, Human, Cell Line, Tumor (PMID 30543781)
- Pyrroles analog results in increased positive regulation of apoptotic DNA fragmentation, in Mammary Glands, Human, Cell Line, Tumor (PMID 30543781)
- Pyrroles analog results in increased positive regulation of cytosolic calcium ion concentration, in Mammary Glands, Human, Cell Line, Tumor (PMID 30543781)
- Pyrroles analog results in increased positive regulation of mitochondrial depolarization, in Mammary Glands, Human, Cell Line, Tumor (PMID 30543781)
- Pyrroles analog results in increased positive regulation of mitochondrial membrane permeability, in Mammary Glands, Human, Cell Line, Tumor (PMID 30543781)
- Pyrroles analog results in increased positive regulation of reactive oxygen species biosynthetic process, in Mammary Glands, Human, Cell Line, Tumor (PMID 30543781)
- pifithrin inhibits the reaction [Pyrroles analog results in increased positive regulation of release of cytochrome c from mitochondria], in Mammary Glands, Human, Cell Line, Tumor (PMID 30543781)
- Pyrroles analog results in increased positive regulation of release of cytochrome c from mitochondria, in Mammary Glands, Human, Cell Line, Tumor (PMID 30543781)
